Kinetic measurements of one enzymatic reaction
Lactobacillus leichmannii: ribonucleoside-triphosphate reductase (EC 1.17.4.2).
  - reverse direction; rate law Competitive inhibition; pH 7.5, 37 °C; concentration(GTP) 0.002 M, Ki(2',3'-Isopropylidine) 2e-05 to 3e-05 M
  - reverse direction; rate law Michaelis-Menten; pH 7.5, 37 °C; concentration(Reduced thioredoxin) 1.06e-05 M, concentration(unknown compound) 0.03 mg/ml, concentration(GTP) 0.0001 to 0.002 M, Km(GTP) 0.00024 M, concentration(Coenzyme B12) 1.2e-05 M
  - reverse direction; rate law Michaelis-Menten; pH 7.5, 37 °C; concentration(Coenzyme B12) 2e-07 to 2e-06 M, concentration(GTP) 0.001 M, Km(Coenzyme B12) 9e-07 M
Lactobacillus leichmannii: ribonucleoside-triphosphate reductase (EC 1.17.4.2), rtpR (Q59490). Source: Cobamides and ribonucleotide reduction. V. A kinetic study of the ribonucleoside triphosphate reductase of Lactobacillus leichmannii (PMID 4381877).
  - reverse direction; cofactor Coenzyme B12; pH 7.5, 37 °C; concentration(Reduced thioredoxin) 5e-06 to 1e-05 M, Km(Reduced thioredoxin) 4e-06 M, concentration(Coenzyme B12) 4e-06 M, concentration(GTP) 0.003 M
  - reverse direction; cofactor Coenzyme B12; rate law Michaelis-Menten; pH 7.5, 37 °C; concentration(GTP) 0.002 M, Km(Coenzyme B12) 8e-07 M, concentration(Coenzyme B12) 5e-07 to 3e-06 M
  - reverse direction; cofactor alpha-(Benzimidazolyl)-5'-deoxyadenosylcobamide; pH 7.5, 37 °C; concentration(GTP) 0.002 M, Km(alpha-(Benzimidazolyl)-5'-deoxyadenosylcobamide) 8e-07 M
  - reverse direction; cofactor alpha-(Adenosyl)-deoxyadenosylcobamide; pH 7.5, 37 °C; concentration(GTP) 0.002 M, Km(alpha-(Adenosyl)-deoxyadenosylcobamide) 2.8e-06 M
  - reverse direction; cofactor Coenzyme B12; pH 7.5, 37 °C; concentration(GTP) 0.002 M, Km(Coenzyme B12) 3.3e-06 M
  - reverse direction; inhibited by 2'-Deoxy-5'-deoxyadenosylcobalamin; cofactor Coenzyme B12; rate law Competitive inhibition; pH 7.5, 37 °C; concentration(GTP) 0.002 M, Ki(2'-Deoxy-5'-deoxyadenosylcobalamin) 2e-05 M
  - reverse direction; cofactor Coenzyme B12; rate law Michaelis-Menten; pH 7.5, 37 °C; concentration(Coenzyme B12) 2e-07 to 2e-06 M, Km(Coenzyme B12) 2.8e-06 M, concentration(GTP) 0.0001 M
Lactobacillus leichmannii: ribonucleoside-triphosphate reductase (EC 1.17.4.2), rtpR (Q59490). Source: Studies on the catalysis of carbon-cobalt bond homolysis by ribonucleoside triphosphate reductase: evidence for concerted carbon-cobalt bond homolysis and thiyl radical formation (PMID 9930982).
  - forward direction; cofactor Coenzyme B12; rate law Michaelis-Menten; pH 7.5, 37 °C; concentration(dGTP) 0.0003 M, concentration(unknown compound) 5e-08 to 3e-07 M, concentration(Coenzyme B12) 2e-05 to 0.000427 M, Km(Coenzyme B12) 6e-05 ± 9e-06 M, concentration(Oxidized thioredoxin) 6.5e-05 M, Vmax 5e-06 mol s^-1 g^-1
  - forward direction; cofactor Coenzyme B12; rate law Michaelis-Menten; pH 7.5, 37 °C; concentration(unknown compound) 5e-08 to 3e-07 M, Vmax 5e-06 mol s^-1 g^-1, concentration(Oxidized thioredoxin) 6.5e-05 M, concentration(dGTP) 3e-06 to 0.00022 M, concentration(Coenzyme B12) 0.0002 M, Km(dGTP) 1.7e-05 ± 3e-06 M
Lactococcus lactis subsp. cremoris: ribonucleoside-triphosphate reductase (EC 1.17.4.2), nrdD (Q9ZAX6). Source: The anaerobic (class III) ribonucleotide reductase from Lactococcus lactis. Catalytic properties and allosteric regulation of the pure enzyme system (PMID 10644700).
  - forward direction
Lactococcus lactis subsp. cremoris: ribonucleoside-triphosphate reductase (EC 1.17.4.2), nrdD (Q9ZAX6), Q9ZAX5, nrdD (Q9ZAX6). Source: The anaerobic (class III) ribonucleotide reductase from Lactococcus lactis. Catalytic properties and allosteric regulation of the pure enzyme system (PMID 10644700).
  - reverse direction; activated by dTTP; rate law Michaelis-Menten; recombinant; pH 8, 22 °C; concentration(GTP) 0.0008 M, Km(dTTP) 0.00013 M

Reaction: H2O + Oxidized thioredoxin + dGTP <-> GTP + Reduced thioredoxin (SABIO-RK)